RICTOR (RPTOR independent companion of MTOR complex 2)
Homo sapiens, PhosphoSitePlus regulatory sites

Protein type: Adaptor/scaffold; Cell cycle regulation; Ubiquitin conjugating system
UniProt: Q6R327

Modified sites with a known effect (6):
- K274 ubiquitylation: DTAEGQLkEDREARF | domain RICTOR_N | function: molecular association, regulation | protein binding: mTOR (disrupted) | PMID 33378666
- K1116 acetylation: HRSSSDPkGGKLSSE | domain RICTOR_phospho | process: signaling pathway regulation | note: induces mTORC2 signaling | PMID 26170313
- K1119 acetylation: SSDPKGGkLSSESKT | domain RICTOR_phospho | process: signaling pathway regulation | note: induces mTORC2 signaling | PMID 26170313
- K1125 acetylation: GKLSSESkTSNRRIR | domain RICTOR_phospho | process: signaling pathway regulation | note: induces mTORC2 signaling | PMID 26170313
- T1135 phosphorylation: NRRIRTLtEPSVDFN | domain RICTOR_phospho | function: molecular association, regulation; ubiquitination; phosphorylation | protein binding: 14-3-3 beta (induced); 14-3-3 epsilon (induced); CUL1 (disrupted) | note: ILK/Rictor complex formation in cancer but not in normal cell types; T1135 phosphorylation reduces Rictor ubiquitination of SGK1. | PMID 19720745; 19935711; 20832730; 22310280
- T1695 phosphorylation: EAEAVLAtPPKQPIV | function: protein degradation; ubiquitination | PMID 25897075
